EGFR activation leading to decreased lung function
Organism: Homo sapiens. WikiPathways WP5673.
Classified as: respiratory system disease pathway; goblet cell; epithelial cell

Molecular Adverse Outcome Pathway for AOP 148, "EGFR Activation Leading to Decreased Lung Function". Key Event nodes and the relationships between them are from AOP-Wiki RDF 97191db (2026-08-01); the green pathway nodes are the molecular pathways mapped to each Key Event and approved in the molAOP Builder (snapshot 2026-08-13).

How the pathway is wired (the order is not curated; it follows the arrows of the diagram):
1. KE941: Activation, EGFR is linked to [EGF/EGFR signaling]
2. KE941: Activation, EGFR -> KE2117: Increase, goblet cell number
3. KE941: Activation, EGFR -> KE962: Increase, Mucin production
4. KE2117: Increase, goblet cell number -> KE962: Increase, Mucin production
5. KE962: Increase, Mucin production -> KE1250: Decrease, Lung function

Linked pathways: EGF/EGFR signaling
Notes on components:
- [EGF/EGFR signaling]: molAOP Builder mapping: high confidence, causative connection; assessment relationship=causative, basis=known, specificity=specific, coverage=complete; approved 2026-08-10T11:45:24.583890
References:
- Martens M et al. (2022) Providing Adverse Outcome Pathways from the AOP-Wiki in a Semantic Web Format to Increase Usability and Accessibility of the Content Appl In Vitro Toxicol. PMID 35388368
- Martens M et al. (2018) Introducing WikiPathways as a Data-Source to Support Adverse Outcome Pathways for Regulatory Risk Assessment of Chemicals and Nanomaterials Front Genet. PMID 30622555